MNXR102918: Phospholipid: diacylglycerol acyltransferase (18:1(9Z))

Reaction: 1-octadec-9-enoyl-sn-glycerol 3-phosphate + Triacylglycerol (16:0/18:1(9Z)/18:1(9Z)) = 1,2-Diacyl-sn-glycerol (1-hexadecanoyl,2-(9Z)-octadecenoyl, 16:0/18:1(9Z)) + 1,2-di-(9Z)-octadecenoyl-sn-glycerol 3-phosphate
Not balanced or not checked.

The same reaction in each source database:
- BiGG PLDAGAT1601819Z1819Z4 (Phospholipid: diacylglycerol acyltransferase (18:1(9Z))): 1-octadec-9-enoyl-sn-glycerol 3-phosphate + Triacylglycerol (16:0/18:1(9Z)/18:1(9Z)) = 1,2-Diacyl-sn-glycerol (1-hexadecanoyl,2-(9Z)-octadecenoyl, 16:0/18:1(9Z)) + 1,2-di-(9Z)-octadecenoyl-sn-glycerol 3-phosphate
